Reactions with no subsystem in a member of a kefir microbial community (part 3 of 8)
Subsystem of Blasche2021 - Metabolic cooperation and spatiotemporal niche partitioning in a kefir microbial community (BioModels MODEL2204300001), a genome-scale metabolic model of a member of a kefir microbial community. It holds 1102 reactions and 542 genes.

- 5-amino-1-(5-phospho-D-ribosyl)imidazole + H2O -> 4-Amino-5-hydroxymethyl-2-methylpyrimidine + Glycolaldehyde + 0.5 O2 + Phosphate in the cytosol. 4 amino 5 hydroxymethyl 2 methylpyrimidine synthetase, no gene assigned.
- 4-Amino-5-hydroxymethyl-2-methylpyrimidine + ATP -> 4-Amino-2-methyl-5-phosphomethylpyrimidine + ADP + H+ in the cytosol. Hydroxymethylpyrimidine kinase (ATP) (EC 2.7.1.49), encoded by G_PROKKA_01668.
- 4-Amino-2-methyl-5-phosphomethylpyrimidine + ATP -> 2-Methyl-4-amino-5-hydroxymethylpyrimidine diphosphate + ADP in the cytosol. Phosphomethylpyrimidine kinase (EC 2.7.4.7), encoded by G_PROKKA_01668.
- 2-Methyl-4-amino-5-hydroxymethylpyrimidine diphosphate + H2O -> 4-Amino-2-methyl-5-phosphomethylpyrimidine + H+ + Phosphate in the cytosol. 2-Methyl-4-amino-5-hydroxymethylpyrimidine diphosphatase, encoded by G_PROKKA_00010.
- 2-Methyl-4-amino-5-hydroxymethylpyrimidine diphosphate + 4-Methyl-5-(2-phosphoethyl)-thiazole + H+ -> Diphosphate + Thiamin monophosphate in the cytosol. Thiamine-phosphate diphosphorylase (EC 2.5.1.3), encoded by G_PROKKA_00215.
- ATP + Thiamin monophosphate -> ADP + Thiamine diphosphate in the cytosol. Thiamine-phosphate kinase (EC 2.7.4.16), encoded by G_PROKKA_01623.
- 0.000215957 10-Formyltetrahydrofolate + 0.497466 L-Alanine + 0.000215957 S-Adenosyl-L-methionine + 0.286451 L-Arginine + 0.233442 L-Asparagine + 0.233442 L-Aspartate + 52.4155 ATP + 0.00504062 Calcium + 0.00504062 Chloride + 0.000557809 CoA + 9.68419e-05 Co2+ + 0.129292 CTP + 0.000686609 Cu2+ + 0.0886878 L-Cysteine + 0.0253397 DATP + 0.0261638 DCTP + 0.0261638 DGTP + 0.0253397 DTTP + 0.000215957 FAD + 0.00650293 Fe2+ + 0.00756142 Fe3+ + 0.254849 L-Glutamine + 0.254849 L-Glutamate + 0.59329 Glycine + 0.208303 GTP + 47.0666 H2O + 0.0917461 L-Histidine + 0.281354 L-Isoleucine + 0.189029 Potassium + 0.436303 L-Leucine + 0.332324 L-Lysine + 0.148832 L-Methionine + 0.00840103 Magnesium + 0.000215957 5,10-Methylenetetrahydrofolate + 0.000669178 Mn2+ + 9.68419e-05 Menaquinol 8 + 0.00177318 NAD+ + 0.000432883 NADP+ + 0.179414 L-Phenylalanine + 0.214074 L-Proline + 0.000215957 Pyridoxal 5'-phosphate + 0.000215957 Riboflavin + 0.208977 L-Serine + 0.004201 Sulfate + 0.000215957 5,6,7,8-Tetrahydrofolate + 0.000215957 Thiamine diphosphate + 0.245675 L-Threonine + 0.0550478 L-Tryptophan + 0.133541 L-Tyrosine + 0.0968419 Undecaprenyl-diphospho-N-acetylmuramoyl-(N-acetylglucosamine)-L-ala-D-glu-meso-2,6-diaminopimeloyl-D-ala-D-ala + 0.139553 UTP + 0.409798 L-Valine + 0.000330231 Zinc -> 52.2462 ADP + 52.2462 H+ + 52.242 Phosphate + 0.749462 Diphosphate in the cytosol. Biomass reaction, no gene assigned.
- Dihydroneopterin <-> 6-hydroxymethyl dihydropterin + Glycolaldehyde in the cytosol. Dihydroneopterin aldolase reversible (EC 4.1.2.25), encoded by G_PROKKA_00160.
- 6-hydroxymethyl dihydropterin + ATP -> 6-hydroxymethyl-dihydropterin pyrophosphate + AMP + H+ in the cytosol. 6-hydroxymethyl-dihydropterin pyrophosphokinase (EC 2.7.6.3), encoded by G_PROKKA_01158.
- 4-Aminobenzoate + 6-hydroxymethyl-dihydropterin pyrophosphate -> Dihydropteroate + Diphosphate in the cytosol. Dihydropteroate synthase (EC 2.5.1.15), encoded by G_PROKKA_00617.
- ATP + Dihydropteroate + L-Glutamate -> ADP + 7,8-Dihydrofolate + H+ + Phosphate in the cytosol. Dihydrofolate synthase (EC 6.3.2.17), encoded by G_PROKKA_01251.
- 7,8-Dihydrofolate + NADP+ <-> NADPH + Folate in the cytosol. Dihydrofolate reductase, encoded by G_PROKKA_01605.
- NADPH + Folate -> 7,8-Dihydrofolate + NADP+ in the cytosol. Folate reductase (EC 1.5.1.3), encoded by G_PROKKA_01605.
- Glycolaldehyde + H2O + NAD+ -> Glycolate + 2 H+ + NADH in the cytosol. Glycolaldehyde dehydrogenase (EC 1.2.1.21), no gene assigned.
- Glycolate + O2 -> Glyoxylate + Hydrogen peroxide in the cytosol. Glycolate oxidase (EC 1.1.3.15), encoded by G_PROKKA_02224.
- Glyoxylate + H2O + NAD+ -> 2 H+ + NADH + Oxalate in the cytosol. Glyoxylate oxidase, encoded by G_PROKKA_00759.
- Acetyl-CoA + Glyoxylate + H2O -> CoA + H+ + L-Malate in the cytosol. Malate synthase (EC 2.3.3.9), encoded by G_PROKKA_00566.
- Fumarate + H2O <-> L-Malate in the cytosol. Fumarase (EC 4.2.1.2), encoded by G_PROKKA_01308 or G_PROKKA_01574.
- L-Malate + NAD+ <-> H+ + NADH + Oxaloacetate in the cytosol. Malate dehydrogenase (EC 1.1.1.37), encoded by G_PROKKA_01046.
- 2-Oxoglutarate + L-Aspartate <-> L-Glutamate + Oxaloacetate in the cytosol. Aspartate transaminase (EC 2.6.1.1), encoded by G_PROKKA_02101.
- 2-Oxoglutarate + L-Alanine <-> L-Glutamate + Pyruvate in the cytosol. L-alanine transaminase (EC 2.6.1.2), encoded by G_PROKKA_02101.
- 2-Oxoglutarate + 5-Aminopentanoate <-> L-Glutamate + 5-Oxopentanoate in the cytosol. 5-aminopentanoate:2-oxoglutarate aminotransferase (EC 2.6.1.48), no gene assigned.
- ATP + L-Glutamate + Ammonium -> ADP + L-Glutamine + H+ + Phosphate in the cytosol. Glutamine synthetase (EC 6.3.1.2), encoded by G_PROKKA_00719.
- Chorismate + L-Glutamine -> 4-amino-4-deoxychorismate + L-Glutamate in the cytosol. 4-amino-4-deoxychorismate synthase (EC 2.6.1.85), encoded by G_PROKKA_00720 or (G_PROKKA_00546 and G_PROKKA_00547) or (G_PROKKA_00547 and G_PROKKA_01730) or (G_PROKKA_00720 and G_PROKKA_01730).
- 4-amino-4-deoxychorismate -> 4-Aminobenzoate + H+ + Pyruvate in the cytosol. 4-aminobenzoate synthase (EC 4.1.3.38), encoded by G_PROKKA_00610 or G_PROKKA_00611.
- 4-Aminobenzoate + 2 Amino 4 hydroxy 6 hydroxymethyl 7 8 dihydropteridine -> Dihydropteroate + H2O in the cytosol. Dihydropteroate synthase, encoded by G_PROKKA_00617.
- 4-Aminobenzoate + 2 Amino 4 hydroxy 6 hydroxymethyl 7 8 dihydropteridine diphosphate C7H8N5O8P2 -> Dihydropteroate + Diphosphate in the cytosol. Dihydropteroate synthase (EC 2.5.1.15), encoded by G_PROKKA_00617.
- H+ + 2 Pyruvate -> (S)-2-Acetolactate + CO2 in the cytosol. Acetolactate synthase (EC 2.2.1.6), encoded by G_PROKKA_00048 or (G_PROKKA_00048 and G_PROKKA_00049).
- (R)-2,3-Dihydroxy-3-methylbutanoate + NADP+ <-> (S)-2-Acetolactate + H+ + NADPH in the cytosol. Ketol-acid reductoisomerase (2,3-dihydroxy-3-methylbutanoate) (EC 1.1.1.86), encoded by G_PROKKA_00050.
- L-Aspartate 4-semialdehyde + Pyruvate -> 2,3-Dihydrodipicolinate + H+ + 2 H2O in the cytosol. Dihydrodipicolinate synthase, encoded by G_PROKKA_00606.
- 2,3-Dihydrodipicolinate + H+ + NADPH -> NADP+ + 2,3,4,5-Tetrahydrodipicolinate in the cytosol. Dihydrodipicolinate reductase (NADPH) (EC 1.3.1.26), encoded by G_PROKKA_01116.
- H2O + Succinyl-CoA + 2,3,4,5-Tetrahydrodipicolinate -> CoA + N-Succinyl-2-L-amino-6-oxoheptanedioate in the cytosol. Tetrahydrodipicolinate succinylase (EC 2.3.1.117), encoded by G_PROKKA_00378.
- 2-Oxoglutarate + N-Succinyl-LL-2,6-diaminoheptanedioate <-> L-Glutamate + N-Succinyl-2-L-amino-6-oxoheptanedioate in the cytosol. Succinyldiaminopimelate transaminase (EC 2.6.1.17), encoded by G_PROKKA_00320 or G_PROKKA_01710.
- ATP + L-Glutamate -> ADP + L-Glutamate 5-phosphate in the cytosol. Glutamate 5-kinase (EC 2.7.2.11), encoded by G_PROKKA_00449.
- L-Glutamate 5-phosphate + H+ + NADPH -> L-Glutamate 5-semialdehyde + NADP+ + Phosphate in the cytosol. Glutamate-5-semialdehyde dehydrogenase (EC 1.2.1.41), encoded by G_PROKKA_01990.
- L-Glutamate 5-semialdehyde -> 1-Pyrroline-5-carboxylate + H+ + H2O in the cytosol. L-glutamate 5-semialdehyde dehydratase (spontaneous), encoded by unknown gene.
- 1-Pyrroline-5-carboxylate + 2 H+ + NADPH -> NADP+ + L-Proline in the cytosol. Pyrroline-5-carboxylate reductase (EC 1.5.1.2), encoded by G_PROKKA_01671.
- ATP + L-Cysteine + L-Glutamate -> ADP + Gamma-L-Glutamyl-L-cysteine + H+ + Phosphate in the cytosol. Gamma-glutamylcysteine synthetase (EC 6.3.2.2), encoded by G_PROKKA_01085.
- L-Glutamate + H2O + NAD+ -> 2-Oxoglutarate + H+ + NADH + Ammonium in the cytosol. Glutamate dehydrogenase  NAD (EC 1.4.1.4), encoded by G_PROKKA_01110.
- 2-Oxoglutarate + H+ + Lipoamide <-> CO2 + S Succinyldihydrolipoamide in the cytosol. Oxoglutarate dehydrogenase (lipoamide) (EC 1.2.4.2), encoded by G_PROKKA_01507.
- CoA + S Succinyldihydrolipoamide -> Succinyl-CoA + Dihydrolipoamide in the cytosol. Oxoglutarate dehydrogenase (dihydrolipoamide S-succinyltransferase) (EC 2.3.1.61), encoded by G_PROKKA_01508.
- CoA + S-Acetyldihydrolipoamide <-> Acetyl-CoA + Dihydrolipoamide in the cytosol. Pyruvate dehydrogenase (dihydrolipoamide) reversible (EC 2.3.1.12), no gene assigned.
- Acetyl-CoA + Butyrate (n-C4:0) -> Acetate + Butanoyl-CoA in the cytosol. Acetyl-CoA:butyrate-CoA transferase (EC 2.8.3.8), encoded by G_PROKKA_00513.
- Butanoyl-CoA + FAD <-> Crotonoyl-CoA + FADH2 in the cytosol. Acyl-CoA dehydrogenase (butanoyl-CoA) (EC 1.3.99.3), encoded by G_PROKKA_00005 or G_PROKKA_00764.
- S 3 Hydroxybutyryl CoA <-> Crotonoyl-CoA + H2O in the cytosol. 3 hydroxyacyl CoA dehydratase  3 hydroxybutanoyl CoA, encoded by G_PROKKA_00006.
- Butanoyl-CoA + Phosphate <-> CoA + Butanoyl phosphate in the cytosol. Phosphate butyryltransferase (EC 2.3.1.19), encoded by G_PROKKA_01224.
- Acetyl-CoA + H2O + Oxaloacetate -> Citrate + CoA + H+ in the cytosol. Citrate synthase (EC 2.3.3.3), encoded by G_PROKKA_01502.
- Citrate <-> Isocitrate in the cytosol. Aconitase (EC 4.2.1.3), encoded by G_PROKKA_00324.
- Cis-Aconitate + H2O <-> Isocitrate in the cytosol. Aconitase (half-reaction B, Isocitrate hydro-lyase) (EC 4.2.1.3), encoded by G_PROKKA_00324.
- Isocitrate + NADP+ <-> 2-Oxoglutarate + CO2 + NADPH in the cytosol. Isocitrate dehydrogenase (NADP) (EC 1.1.1.42), encoded by G_PROKKA_00433.
- 2-Oxoglutarate + CoA + NAD+ -> CO2 + NADH + Succinyl-CoA in the cytosol. 2-Oxogluterate dehydrogenase (EC 2.3.1.61), encoded by G_PROKKA_01508 or (G_PROKKA_01507 and G_PROKKA_01508 and G_PROKKA_01509).
- CoA + 4 H+ + O-Succinylbenzoyl-CoA <-> Succinyl-CoA + Benzoyl-CoA in the cytosol. Benzoylsuccinyl-CoA thiolase, no gene assigned.
- Succinyl-CoA + Benzylsuccinate <-> Succinate + Benzylsuccinyl-CoA in the cytosol. Benzylsuccinate CoA-transferase (EC 2.8.3.15), no gene assigned.
- Methylisocitrate <-> Pyruvate + Succinate in the cytosol. Methylisocitrate lyase (EC 4.1.3.30), encoded by G_PROKKA_00395.
- Pyruvate + D-Lysine <-> D-Alanine + 6-Amino-2-oxohexanoate in the cytosol. D Lysinepyruvate aminotransferase, encoded by G_PROKKA_00205.
- 6-Amino-2-oxohexanoate <-> H2O + Delta1-Piperideine-2-carboxylate in the cytosol. PPD2CSPp spontaneous cyclization reaction, no gene assigned.
- H+ + NADPH + Delta1-Piperideine-2-carboxylate -> NADP+ + L-Pipecolate in the cytosol. L PipecolateNADP 2 oxidoreductase (EC 1.5.1.21), no gene assigned.
- O2 + L-Pipecolate -> H+ + Hydrogen peroxide + 2,3,4,5-Tetrahydropyridine-2-carboxylate in the cytosol. L Pipecolateoxygen 1 6 oxidoreductase (EC 1.5.3.7), no gene assigned.
- H+ + H2O + 2,3,4,5-Tetrahydropyridine-2-carboxylate <-> L 2 Aminoadipate 6 semialdehyde in the cytosol. AAPSAS (EC 1.2.1.31, 1.4.1.18), no gene assigned.
- H2O + NAD+ + L 2 Aminoadipate 6 semialdehyde -> 2 H+ + NADH + L 2 Aminoadipate in the cytosol. L-aminoadipate-semialdehyde dehydrogenase (NADH) (EC 1.2.1.31), no gene assigned.
- 2-Oxoglutarate + D-Lysine <-> D-Glutamate + 6-Amino-2-oxohexanoate in the cytosol. D Lysine2 oxoglutarate aminotransferase, encoded by G_PROKKA_00205.
- D-Glutamate <-> L-Glutamate in the cytosol. Glutamate racemase (EC 5.1.1.3), encoded by G_PROKKA_01398.
- L-Glutamate + H2O + NADP+ <-> 2-Oxoglutarate + H+ + NADPH + Ammonium in the cytosol. Glutamate dehydrogenase (NADP) (EC 1.4.1.4), encoded by G_PROKKA_01110.
- 2-Oxoglutarate + L-Glutamine + H+ + NADH -> 2 L-Glutamate + NAD+ in the cytosol. Glutamate synthase  NADH2 (EC 1.4.1.14), encoded by G_PROKKA_01627.
- ATP + L-Glutamate + TRNA (Glu) -> AMP + L-Glutamyl-tRNA(Glu) + Diphosphate in the cytosol. Glutamyl-tRNA synthetase (EC 6.1.1.24), encoded by G_PROKKA_01448 or G_PROKKA_01620.
- L-Glutamyl-tRNA(Glu) + H+ + NADPH -> L-Glutamate 1-semialdehyde + NADP+ + TRNA (Glu) in the cytosol. Glutamyl-tRNA reductase (EC 1.2.1.70), encoded by G_PROKKA_01151.
- L-Glutamate 1-semialdehyde <-> 5-Amino-4-oxopentanoate in the cytosol. Glutamate-1-semialdehyde aminotransferase (EC 5.4.3.8), encoded by G_PROKKA_00920.
- 2 5-Amino-4-oxopentanoate -> H+ + 2 H2O + Porphobilinogen in the cytosol. Porphobilinogen synthase (EC 4.2.1.24), encoded by G_PROKKA_01324.
- H2O + 4 Porphobilinogen -> Hydroxymethylbilane + 4 Ammonium in the cytosol. Hydroxymethylbilane synthase (EC 4.3.1.8), encoded by G_PROKKA_01597.
- Hydroxymethylbilane -> H2O + Uroporphyrinogen III in the cytosol. Uroporphyrinogen-III synthase (EC 4.2.1.75), encoded by G_PROKKA_01598.
- 2 S-Adenosyl-L-methionine + Uroporphyrinogen III -> 2 S-Adenosyl-L-homocysteine + Dihydrosirohydrochlorin + H+ in the cytosol. Uroporphyrinogen methyltransferase (EC 2.1.1.107), encoded by G_PROKKA_00242 or G_PROKKA_02276.
- S-Adenosyl-L-methionine + Cytosine <-> S-Adenosyl-L-homocysteine + H+ + 5-Methylcytosine in the cytosol. Cytosine 5 methyltransferase (EC 2.1.1.37), encoded by G_PROKKA_00024.
- H+ + H2O + 5-Methylcytosine <-> Ammonium + Thymine in the cytosol. 5-Methylcytosine aminohydrolase (EC 3.5.4.1), encoded by G_PROKKA_00426.
- Dihydrosirohydrochlorin + NAD+ -> H+ + NADH + Sirohydrochlorin in the cytosol. Sirohydrochlorin dehydrogenase (NAD) (EC 1.3.1.76), encoded by G_PROKKA_00242 or G_PROKKA_02276.
- Fe2+ + Sirohydrochlorin -> 3 H+ + Siroheme in the cytosol. Sirohydrochlorin ferrochelatase (EC 4.99.1.4), encoded by G_PROKKA_00242 or G_PROKKA_02276.
- 4 H+ + Uroporphyrinogen III -> 4 CO2 + Coproporphyrinogen III in the cytosol. Uroporphyrinogen decarboxylase (uroporphyrinogen III) (EC 4.1.1.37), encoded by G_PROKKA_00448.
- Coproporphyrinogen III + 2 H+ + O2 -> 2 CO2 + 2 H2O + Protoporphyrinogen IX in the cytosol. Coproporphyrinogen oxidase (O2 required) (EC 1.3.3.3), encoded by G_PROKKA_01042 or G_PROKKA_01901.
- 1.5 O2 + Protoporphyrinogen IX -> 3 H2O + Protoporphyrin in the cytosol. Protoporphyrinogen oxidase (aerobic) (EC 1.3.3.4), encoded by G_PROKKA_00195 or G_PROKKA_01535.
- Fe2+ + Protoporphyrin -> 2 H+ + Protoheme in the cytosol. Ferrochelatase (EC 4.99.1.1), encoded by G_PROKKA_01823.
- 2 S-Adenosyl-L-methionine + Coproporphyrinogen III -> 2 CO2 + 2 5'-Deoxyadenosine + 2 L-Methionine + Protoporphyrinogen IX in the cytosol. Oxygen Independent coproporphyrinogen-III oxidase (EC 1.3.99.22), encoded by G_PROKKA_00371 or G_PROKKA_01126.
- 5'-Deoxyadenosine + H2O -> 5'-deoxyribose + Adenine in the cytosol. 5'-deoxyadenosine nuclosidase, no gene assigned.
- Adenine + 5-Phospho-alpha-D-ribose 1-diphosphate -> AMP + Diphosphate in the cytosol. Adenine phosphoribosyltransferase (EC 2.4.2.8), encoded by G_PROKKA_00153.
- Deoxyadenosine + Phosphate <-> 2-Deoxy-D-ribose 1-phosphate + Adenine in the cytosol. Purine-nucleoside phosphorylase (Deoxyadenosine) (EC 2.4.2.1), no gene assigned.
- Deoxyinosine + Phosphate <-> 2-Deoxy-D-ribose 1-phosphate + Hypoxanthine in the cytosol. Purine-nucleoside phosphorylase (Deoxyinosine) (EC 2.4.2.4), no gene assigned.
- ATP + H2O + L-Methionine -> S-Adenosyl-L-methionine + Phosphate + Diphosphate in the cytosol. Methionine adenosyltransferase (EC 2.5.1.6), encoded by G_PROKKA_00392.
- 2-Demethylmenaquinol 8 + S-Adenosyl-L-methionine -> S-Adenosyl-L-homocysteine + H+ + Menaquinol 8 in the cytosol. S-adenosylmethione:2-demthylmenaquinole methyltransferase (menaquinone 8) (EC 2.1.1.163), encoded by G_PROKKA_00147.
- 2-Demethylmenaquinone 8 + S-Adenosyl-L-methionine -> S-Adenosyl-L-homocysteine + H+ + Menaquinone 8 in the cytosol. S-adenosylmethione:2-demethylmenaquinone methyltransferase, encoded by G_PROKKA_00147 or G_PROKKA_00336.
- L-Aspartate + Menaquinone 8 -> H+ + Iminoaspartate + Menaquinol 8 in the cytosol. L-aspartate oxidase, encoded by G_PROKKA_00608.
- Dihydroxyacetone phosphate + Iminoaspartate -> 2 H2O + Phosphate + Quinolinate in the cytosol. Quinolinate synthase (EC 2.5.1.72), encoded by G_PROKKA_01277.
- 2 H+ + 5-Phospho-alpha-D-ribose 1-diphosphate + Quinolinate -> CO2 + Nicotinate D-ribonucleotide + Diphosphate in the cytosol. Nicotinate-nucleotide diphosphorylase (carboxylating) (EC 2.4.2.19), encoded by G_PROKKA_00637.
- ATP + H+ + Nicotinate D-ribonucleotide <-> Deamino-NAD+ + Diphosphate in the cytosol. Nicotinate-nucleotide adenylyltransferase (EC 2.7.7.18), encoded by G_PROKKA_01500 or G_PROKKA_01972.
- ATP + Deamino-NAD+ + Ammonium -> AMP + H+ + NAD+ + Diphosphate in the cytosol. NAD synthase (nh3) (EC 6.3.1.5), encoded by G_PROKKA_02092.
- ATP + Deamino-NAD+ + L-Glutamine + H2O -> AMP + L-Glutamate + H+ + NAD+ + Diphosphate in the cytosol. Nicotinate-mononucleotide adenylyltransferase (EC 6.3.5.1), encoded by G_PROKKA_02092.
- L-Glutamate + 3-(Imidazol-4-yl)-2-oxopropyl phosphate -> 2-Oxoglutarate + L-Histidinol phosphate in the cytosol. Histidinol-phosphate transaminase (EC 2.6.1.9), encoded by G_PROKKA_01732.
- 2-Oxoglutarate + L-Glutamine + H+ + NADPH -> 2 L-Glutamate + NADP+ in the cytosol. Glutamate synthase (NADPH) (EC 1.4.1.13), encoded by G_PROKKA_01273 and G_PROKKA_01274.
- L-Glutamate + 3-(Imidazol-4-yl)-2-oxopropyl phosphate -> 2-Oxoglutarate + H+ + L-Histidinol phosphate in the cytosol. Histidinol phosphate transaminase (EC 2.6.1.9), encoded by G_PROKKA_00156.
- L-Glutamate + 2-Oxo-3-hydroxy-4-phosphobutanoate <-> 2-Oxoglutarate + O-Phospho-4-hydroxy-L-threonine in the cytosol. O-Phospho-4-hydroxy-L-threonine:2-oxoglutarate aminotransferase (EC 2.6.1.52), encoded by G_PROKKA_00480.
- 2-Oxoglutarate + Ornithine -> L-Glutamate + L-Glutamate 5-semialdehyde in the cytosol. Ornithine transaminase (EC 2.6.1.13), encoded by G_PROKKA_00320.
- 4-Methyl-2-oxopentanoate + L-Glutamate -> 2-Oxoglutarate + L-Leucine in the cytosol. Leucine transaminase (irreversible) (EC 2.6.1.67), encoded by G_PROKKA_00205 or G_PROKKA_00705.
- 2-Oxoglutarate + L-Phenylalanine <-> L-Glutamate + Phenylpyruvate in the cytosol. Phenylalanine transaminase (EC 2.6.1.9), encoded by G_PROKKA_00156 or G_PROKKA_00205 or G_PROKKA_00705.
- 3-Phosphohydroxypyruvate + L-Glutamate -> 2-Oxoglutarate + O-Phospho-L-serine in the cytosol. Phosphoserine transaminase (EC 2.6.1.52), encoded by G_PROKKA_00480.
- 2-Oxoglutarate + Putrescine -> 4-Aminobutanal + L-Glutamate in the cytosol. Putrescine Transaminase (EC 2.6.1.82), no gene assigned.
- 4-Aminobutanal + H2O + NADP+ -> 4-Aminobutanoate + 2 H+ + NADPH in the cytosol. 4-Aminobutyraldehyde:NAD+ oxidoreductase (EC 1.2.1.3), encoded by G_PROKKA_00759.
- 2-Oxoglutarate + L-Tryptophan <-> L-Glutamate + Indolepyruvate in the cytosol. Tryptophan transaminase (EC 2.6.1.27), encoded by G_PROKKA_00205 or G_PROKKA_00477.
- 2-Oxoglutarate + L-Tyrosine <-> 3-(4-Hydroxyphenyl)pyruvate + L-Glutamate in the cytosol. Tyrosine transaminase (EC 2.6.1.1, 2.6.1.5, 2.6.1.57), encoded by G_PROKKA_00156 or G_PROKKA_00205.
- L-Glutamate + 2-keto-4-methylthiobutyrate -> 2-Oxoglutarate + L-Methionine in the cytosol. 2-keto-4-methylthiobutyrate transamination (EC 2.6.1.5, 2.6.1.57), encoded by G_PROKKA_00205 or G_PROKKA_00477.
- 2-Oxoglutarate + O2 + Taurine -> Aminoacetaldehyde + CO2 + H+ + Sulfite + Succinate in the cytosol. Taurine dioxygenase (EC 1.14.11.17), encoded by G_PROKKA_01291.
- Aminoacetaldehyde + H2O + NAD+ -> Glycine + 2 H+ + NADH in the cytosol. Aminoacetaldehyde oxidation, encoded by G_PROKKA_00759.
- ATP + Glycine + 5-Phospho-beta-D-ribosylamine <-> ADP + N1-(5-Phospho-D-ribosyl)glycinamide + H+ + Phosphate in the cytosol. Phosphoribosylglycinamide synthase (EC 6.3.4.13), encoded by G_PROKKA_00081.
- Glyoxylate + L-Serine <-> Glycine + Hydroxypyruvate in the cytosol. Serine-glyoxilate aminotransferase (EC 2.6.1.45), no gene assigned.
- H+ + Hydroxypyruvate + NADH -> (R)-Glycerate + NAD+ in the cytosol. Hydroxypyruvate reductase (NADH) (EC 1.1.1.81), encoded by G_PROKKA_01141.
- 4-Hydroxybenzoate + Succinyl-CoA <-> Succinate + 4 hydroxybenoyl CoA in the cytosol. Succinyl:4-hydroxybenzoate CoA transferase, no gene assigned.
- 6 H+ + 4 hydroxybenoyl CoA + Ferredoxin (reduced form 4:2) -> H2O + Benzoyl-CoA + Ferredoxin (oxidized form 4:2) in the cytosol. 4-hydroxybenzoylCoA reducatse, encoded by G_PROKKA_01374.
- Butanal + H2O + Ferredoxin (oxidized form 4:2) <-> Butyrate (n-C4:0) + 3 H+ + Ferredoxin (reduced form 4:2) in the cytosol. Butyraldehyde:ferredoxin oxidoreductase, no gene assigned.
- ATP + Butyrate (n-C4:0) -> ADP + Butanoyl phosphate in the cytosol. Butyrate kinase (EC 2.7.2.7), no gene assigned.
- 2 H2 + NADP+ + Ferredoxin (oxidized form 4:2) <-> 3 H+ + NADPH + Ferredoxin (reduced form 4:2) in the cytosol. Ferredoxin NADPH linked hydrogenase, no gene assigned.
- 3-Methyl-2-oxobutanoate + CoA + Ferredoxin (oxidized form 4:2) <-> CO2 + H+ + Isobutyryl-CoA + Ferredoxin (reduced form 4:2) in the cytosol. 3-methyl-2-oxobutanoate dehydrogenase (ferredoxin), no gene assigned.
- O2 + 2 Isobutyryl-CoA -> 2 H2O + 2 2-Methylprop-2-enoyl-CoA in the cytosol. Acyl CoA dehydrogenase  isobutyryl CoA (EC 1.3.99.2), encoded by G_PROKKA_00005 or G_PROKKA_01932.
- H2O + 2-Methylprop-2-enoyl-CoA -> (S)-3-Hydroxyisobutyryl-CoA in the cytosol. 3-hydroxyacyl-CoA dehydratase (3-hydroxyisobutyryl-CoA) (mitochondria) (EC 4.2.1.17), no gene assigned.
- H2O + (S)-3-Hydroxyisobutyryl-CoA -> CoA + H+ + 3-Hydroxy-2-methylpropanoate in the cytosol. 3-hydroxyisobutyryl-CoA hydrolase (EC 3.1.2.4), encoded by G_PROKKA_01171.
- NAD+ + 3-Hydroxy-2-methylpropanoate -> H+ + NADH + (S)-Methylmalonate semialdehyde in the cytosol. 3-hydroxyisobutyrate dehydrogenase (EC 1.1.1.35), encoded by G_PROKKA_00009.
- CoA + NAD+ + (S)-Methylmalonate semialdehyde -> CO2 + NADH + Propanoyl-CoA in the cytosol. (S)-Methylmalonate semialdehyde:NAD+ oxidoreductase (CoA-propanoylating) (EC 1.2.1.27), encoded by G_PROKKA_00004 or G_PROKKA_02121.
- H2O + Oxaloacetate + Propanoyl-CoA -> 2-Methylcitrate + CoA + H+ in the cytosol. 2-methylcitrate synthase (EC 2.3.3.5), encoded by G_PROKKA_00396.
- 2-Methylcitrate -> Cis-2-Methylaconitate + H2O in the cytosol. 2-methylcitrate dehydratase (EC 4.2.1.79), no gene assigned.
- Cis-2-Methylaconitate + H2O <-> Methylisocitrate in the cytosol. 2-methylisocitrate dehydratase (EC 4.2.1.99), encoded by G_PROKKA_00324 or G_PROKKA_00397.
- ATP + Bicarbonate + Propanoyl-CoA -> ADP + H+ + (S)-Methylmalonyl-CoA + Phosphate in the cytosol. Propionyl-CoA carboxylase (EC 6.4.1.3), encoded by G_PROKKA_01182.
- H+ + (S)-Methylmalonyl-CoA -> CO2 + Propanoyl-CoA in the cytosol. Methylmalonyl-CoA decarboxylase (EC 4.1.1.9), no gene assigned.
- Phosphate + Propanoyl-CoA -> CoA + Propanoyl phosphate in the cytosol. Phosphate acetyltransferase (EC 2.3.1.8), encoded by G_PROKKA_01971.
- ADP + Propanoyl phosphate <-> ATP + Propionate (n-C3:0) in the cytosol. Propionate kinase (EC 2.7.2.15), encoded by G_PROKKA_00770 or G_PROKKA_01223 or G_PROKKA_01970.
- ATP + CoA + Propionate (n-C3:0) -> ADP + Phosphate + Propanoyl-CoA in the cytosol. Acetate-CoA ligase (ADP-forming) (EC 6.2.1.13), encoded by G_PROKKA_00002 or G_PROKKA_01632.
- Ubiquinone-8 + Succinate -> Fumarate + Ubiquinol-8 in the cytosol. Succinate dehydrogenase (irreversible), encoded by (G_PROKKA_01503 and G_PROKKA_01505 and G_PROKKA_01506) or (G_PROKKA_01504 and G_PROKKA_01505 and G_PROKKA_01506) or (G_PROKKA_01503 and G_PROKKA_01504 and G_PROKKA_01505 and G_PROKKA_01506).
- L-Aspartate + Fumarate -> H+ + Iminoaspartate + Succinate in the cytosol. L-aspartate oxidase (EC 1.5.99), encoded by G_PROKKA_00608.
- ATP + CoA + Succinate <-> ADP + Phosphate + Succinyl-CoA in the cytosol. Succinyl-CoA synthetase (ADP-forming) (EC 6.2.1.5), encoded by G_PROKKA_01510 and G_PROKKA_01511.
- L-Homoserine + Succinyl-CoA -> CoA + O-Succinyl-L-homoserine in the cytosol. Homoserine O-succinyltransferase (EC 2.3.1.46), no gene assigned.
- L-Cysteine + O-Succinyl-L-homoserine -> L-Cystathionine + H+ + Succinate in the cytosol. O-succinylhomoserine lyase (L-cysteine) (EC 2.5.1.48), encoded by G_PROKKA_01870.
- L-Cystathionine + H2O -> L-Homocysteine + Ammonium + Pyruvate in the cytosol. Cystathionine b-lyase (EC 4.4.1.8), no gene assigned.
- 5-Methyltetrahydrofolate + L-Homocysteine -> H+ + L-Methionine + 5,6,7,8-Tetrahydrofolate in the cytosol. Methionine synthase (EC 2.1.1.13), encoded by G_PROKKA_01646 or G_PROKKA_02256.
- Hydrogen peroxide + L-Methionine -> H2O + L-Methionine Sulfoxide in the cytosol. Methionine oxidation (spontaneous), encoded by unknown gene.
- L-Methionine Sulfoxide + Reduced thioredoxin -> H2O + L-Methionine + Oxidized thioredoxin in the cytosol. L-methionine-S-oxide reductase (EC 1.8.4.14), encoded by G_PROKKA_00779 or G_PROKKA_01394 or G_PROKKA_01675.
- Hydrogen peroxide + L-Methionine -> H2O + L-methionine-R-sulfoxide in the cytosol. Methionine oxidation 2 (spontaneous), encoded by unknown gene.
- L-methionine-R-sulfoxide + Reduced thioredoxin -> H2O + L-Methionine + Oxidized thioredoxin in the cytosol. L-methionine-R-sulfoxide reductase (EC 1.8.4.14), encoded by G_PROKKA_00779 or G_PROKKA_01675.
- Hydrogen peroxide + L-Methionine -> H2O + L methionine R oxide in the cytosol. L methionine R oxide  H2O2, encoded by G_PROKKA_01546.
- Reduced thioredoxin + L methionine R oxide -> H2O + L-Methionine + Oxidized thioredoxin in the cytosol. L methionine R oxide reductase  trdrd, encoded by G_PROKKA_01546.
- H+ + NADPH + Oxidized thioredoxin -> NADP+ + Reduced thioredoxin in the cytosol. Thioredoxin reductase (NADPH) (EC 1.8.1.9), encoded by G_PROKKA_01231 or G_PROKKA_02087 or (G_PROKKA_01675 and G_PROKKA_02087).
- Arsenate + Reduced thioredoxin -> Arsenite + H2O + Oxidized thioredoxin in the cytosol. Arsenate reductase (thioredoxin) (EC 1.20.4.4), encoded by G_PROKKA_02099.
- Nitrate + Reduced thioredoxin -> H2O + Nitrite + Oxidized thioredoxin in the cytosol. NTRARz, no gene assigned.
- 5 H+ + 3 NADH + Nitrite -> 2 H2O + 3 NAD+ + Ammonium in the cytosol. Nitrite Reductase (NADH) (EC 1.7.1.4), encoded by G_PROKKA_02186 or G_PROKKA_02278 or G_PROKKA_02281 or (G_PROKKA_02280 and G_PROKKA_02281).
- 4 H+ + 3 NADH + Nitrite -> H2O + 3 NAD+ + Ammonium hydroxide in the cytosol. Nitrite reductase (NADH), encoded by G_PROKKA_02186 or G_PROKKA_02278.
- H+ + Ammonium hydroxide <-> H2O + Ammonium in the cytosol. NH4OH dissociation, no gene assigned.
- 4 H+ + 3 NADPH + Nitrite -> H2O + 3 NADP+ + Ammonium hydroxide in the cytosol. Nitrite reductase (NADPH) (EC 1.7.1.4), encoded by G_PROKKA_02186 or G_PROKKA_02278.